A human signalling or metabolic network element (an asterisk marks a variant)

Definition
Very-long-chain-acyl-CoA(n) -- ACOX1*

Steps
1) The mutant ACOX1* fails to act on Very-long-chain-acyl-CoA(n) (Very-long-chain acyl-CoA).

Variants
- 51v1 (ACOX1*)  ACOX1 deficiency

Metabolites
- Very-long-chain acyl-CoA (C20876)

Genes
- ACOX1; acyl-CoA oxidase 1 (GeneID 51)

The network described above: ACOX1 deficiency in beta-oxidation
KEGG network element N00778, Homo sapiens
Type: Variant

Network maps
- beta-Oxidation in peroxisome (nt06021)

Diseases
- Peroxisomal beta-oxidation enzyme deficiency (H00407)
- Peroxisomal acyl-CoA oxidase deficiency (H02096)

References
- Suzuki Y et al. Peroxisomal acyl CoA oxidase deficiency. J Pediatr 140:128-30 (2002) PMID:11815777
